Organisms with evidence: Euphorbia lagascae, Arabidopsis thaliana
Source: MetaCyc

Reaction steps:
1. 1-palmitoyl-2-linoleoyl-phosphatidylcholine + a reduced [NADPH-hemoprotein reductase] + oxygen => 1-palmitoyl-2-vernoloyl-phosphatidylcholine + an oxidized [NADPH-hemoprotein reductase] + H2O (EC 1.14.14.M33)
   enzyme: [lipid]-linoleate 12-epoxygenase [Euphorbia lagascae], encoded by CYP726A1 (Q8W1W8)
   enzyme: linoleate epoxidase [Arabidopsis thaliana], encoded by CYP77A4 (At5g04660)

Genes (2): CYP726A1, CYP77A4

The pathway described above is: vernolate biosynthesis II

Identifier: PWY-7634
Synonyms: vernolic acid biosynthesis II
Pathway class: Vernolate Biosynthesis
Linked pathways: a [glycerolipid]-linoleate -> linoleate biosynthesis I (plants)
Expected taxonomic range: Viridiplantae
Expected taxonomic range: Viridiplantae
